A KEGG ortholog group

Functional classification:
  KEGG Orthology (KO) > Brite Hierarchies > Protein families: genetic information processing > Transcription factors
  Transcription factors > Eukaryotic type > Zinc finger > Cys2His2 others

This ortholog is odd-skipped.
KEGG ortholog K09215
Symbol: OSR, ODD

Genes in model organisms:
  Homo sapiens (human): OSR2, OSR1
  Mus musculus (house mouse): Osr2, Osr1
  Drosophila melanogaster (fruit fly): bowl, sob, odd
  Caenorhabditis elegans (nematode): odd-1, odd-2
  Rattus norvegicus (rat): Osr1, Osr2
  Danio rerio (zebrafish): osr1, osr2

References:
  Knight RD and Shimeld SM. Identification of conserved C2H2 zinc-finger gene families in the Bilateria. Genome Biol 2:RESEARCH0016 (2001) doi:10.1186/gb-2001-2-5-research0016
  Kawai S et al. Odd-skipped related 2 gene transcription is regulated by CCAAT enhancer-binding protein delta in mesenchymal C3H10T1/2 cells. Genes Cells 11:163-75 (2006) doi:10.1111/j.1365-2443.2006.00929.x
  Tena JJ et al. Odd-skipped genes encode repressors that control kidney development. Dev Biol 301:518-31 (2007) doi:10.1016/j.ydbio.2006.08.063
